MNXR198619: 1,2-Dihydroxy-1,2-dihydrophenylacetyl-CoA Hydratase/Isomerase/Ketothiolase complex

Reaction: acetyl-CoA + H2 + (3S)-3-hydroxyadipyl-CoA = 1,2-Dihydroxy-1,2-dihydrophenylacetyl-CoA + CoA + 2 H2O
Not balanced or not checked.
Compounds:
- acetyl-CoA (MNXM1104266; chebi:57288), C23H34N7O17P3S, charge -4, SMILES CC(=O)SCCNC(=O)CCNC(=O)[C@H](O)C(C)(C)COP(=O)([O-])OP(=O)([O-])OC[C@H]1O[C@@H](N2C=NC3=C2N=CN=C3N)[C@H](O)[C@@H]1OP(=O)([O-])[O-]
- H2 (MNXM1108018; chebi:18276), H2, charge 0, SMILES [H][H]
- (3S)-3-hydroxyadipyl-CoA (MNXM1363951; chebi:132183), C27H39N7O20P3S, charge -5, SMILES CC(C)(COP(=O)([O-])OP(=O)([O-])OC[C@H]1O[C@@H](N2C=NC3=C2N=CN=C3N)[C@H](O)[C@@H]1OP(=O)([O-])[O-])[C@@H](O)C(=O)NCCC(=O)NCCSC(=O)C[C@@H](O)CCC(=O)[O-]
- 1,2-Dihydroxy-1,2-dihydrophenylacetyl-CoA (MNXM6576; biggM:2dhphaccoa)
- CoA (MNXM727276; chebi:57287), C21H32N7O16P3S, charge -4, SMILES CC(C)(COP(=O)([O-])OP(=O)([O-])OC[C@H]1O[C@@H](N2C=NC3=C2N=CN=C3N)[C@H](O)[C@@H]1OP(=O)([O-])[O-])[C@@H](O)C(=O)NCCC(=O)NCCS
- H2O (WATER; mnx:WATER), H2O, charge 0, SMILES [H]O[H]

The same reaction in each source database:
- ModelSEED rxn12772 (1,2-Dihydroxy-1,2-dihydrophenylacetyl-CoA Hydratase/Isomerase/Ketothiolase complex; DHPACCOAHIT): 2 H2O + CoA + 1,2-Dihydroxy-1,2-dihydrophenylacetyl-CoA = Acetyl-CoA + H+ + (3S)-3-Hydroxyadipyl-CoA + H2
